Text mining of the figure suggests these Homo sapiens genes: FRS2, EN2, GBA2

Caption: (Left) FGF8a dimerizes its receptor weakly, thus transducing a transient signal that can only weakly induce En2 and Spry1 expression, while totally failing to induce expression of Gbx2, the Otx2 suppressor. In the absence of Gbx2, the expression of Otx2 remains high. Under these conditions, proliferation of midbrain is encouraged. (Center) Immunoblots previously published in Huang et al. (2017) showing a dose-dependent activation of the MAPK pathway (ERK1/2) by FGF8a, FGF8b, and FGF8b F32A in the BaF3 cell line. By introducing the F32A mutation or reducing the FGF8b concentration, the MAPK activation appears similar to FGF8a. Data are representative of three independent experiments. (Right) FGF8b dimerizes its receptor strongly, thus producing a robust and persistent signal that strongly induces En2, Spry1, and Gbx2 expression, which suppresses Otx2 expression. Under these settings, midbrain differentiates to cerebellum. Thus, quantitative differences in the stability of FGF-induced FGFR dimers translate into differences in the magnitude/duration of the intracellular signal, which in turn modify the transcriptional landscape and ultimately define the developmental response. Stronger receptor dimerization strength and higher signaling intensity are indicated by darker coloring. FGF, fibroblast growth factor; FGFR, fibroblast growth factor receptor; MAPK, mitogen-activated protein kinase.
Paper: A threshold model for receptor tyrosine kinase signaling specificity and cell fate determination. Allen Zinkle, et al. F1000Res. 2018;7:F1000 Faculty Rev-872. PMC6013765, F3
Pathway figure: “threshold model”, as exemplified by the FGF8-FGFR system, can explain disparities in transcriptional activity
